MNXR143743: glycoprotein 3-alpha-L-fucosyltransferase

Reaction: GDP (MNXM1103285) + a beta-D-GlcNAc-(1->2)-alpha-D-Man-(1->3)-[beta-D-GlcNAc-(1->2)-alpha-D-Man-(1->6)]-[beta-D-Xyl-(1->2)]-beta-D-Man-(1->4)-beta-D-GlcNAc-(1->4)-[alpha-L-Fuc-(1->3)]-beta-D-GlcNAc}-N-Asn-[protein] (MNXM148917) + H(+) (MNXM1) = GDP-beta-L-fucose (MNXM1364176) + N(4)-{beta-D-GlcNAc-(1->2)-alpha-D-Man-(1->3)-[beta-D-GlcNAc-(1->2)-alpha-D-Man-(1->6)]-beta-D-Man-(1->4)-beta-D-GlcNAc-(1->4)-beta-D-GlcNAc}-L-Asn residue (MNXM728826)
Mass and charge balanced.
EC numbers: 2.4.1.214 (glycoprotein 3-alpha-L-fucosyltransferase)

The same reaction in each source database:
- MetaCyc 2.4.1.214-RXN: GDP-beta-L-fucose + Man3(GlcNAc)4-[protein] => a beta-D-GlcNAc-(1->2)-alpha-D-Man-(1->3)-[beta-D-GlcNAc-(1->2)-alpha-D-Man-(1->6)]-[beta-D-Xyl-(1->2)]-beta-D-Man-(1->4)-beta-D-GlcNAc-(1->4)-[alpha-L-Fuc-(1->3)]-beta-D-GlcNAc}-N-Asn-[protein] + H+ + GDP
- ModelSEED rxn46642: GDP-beta-L-fucose + 2-2-N-linked-Glycan = GDP + N(4)-{N-acetyl-beta-D-glucosaminyl-(1,2)-alpha-D-mannosyl-(1,3)-[N-acetyl-beta-D-glucosaminyl-(1,2)-alpha-D-mannosyl-(1,6)]-beta-D-mannosyl-(1,4)-N-acetyl-beta-D-glucosaminyl-(1,4)-[alpha-L-fucosyl-(1,3)]-N-acetyl-beta-D-glucosaminyl}asparagine
